Kanzoshashinto
KEGG drug D09062

Properties:
  Component: Pinellia tuber, Scutellaria root, Processed ginger, (Ginseng | Panax rhizome), Glycyrrhiza, Jujube, Coptis rhizome

Efficacy:
  Antidiarrheal, Anti-inflammatory, Sedative

Classification:
  Classification of Japanese OTC drugs > Kampo preparations > 78 Kampo formulas (210 formulas)
  Risk category of Japanese OTC drugs > Second-class OTC drugs > TCM formulas > Kanzoshashinto
  Traditional Chinese Medicine in Japan > Formulas > Formulas for stomach > Antidiarrheal and antiemetic formulas
  Traditional Chinese Medicine in Japan > Formulas > Other formulas > Formulas for treating stomatitis

Cross-references:
  PubChem: 96025743
